EC 2.6.1.57: aromatic-amino-acid transaminase (BRENDA) (part 3 of 4)
Reaction: an aromatic amino acid + 2-oxoglutarate = an aromatic oxo acid + L-glutamate

KM (continued):
- 1.8 mM for L-tryptophan (pH and temperature not specified in the publication); Candida albicans [Rzad 2018]
- 1.9 mM for L-tryptophan (pH 7.5, 37°C, aromatic aminotransferase II); Methanococcus aeolicus [Xing 1974]
- 10 mM for L-glutamate (pH 7.4, 25°C, recombinant enzyme, with cosubstrate alpha-aminoadipate); Aspergillus fumigatus [Dindo 2018]
- 10 mM for L-tryptophan; Escherichia coli, Rattus norvegicus [Mavrides 1975, Noguchi 1987]
- 10 mM for L-tryptophan (pH 7.3, 37°C); Escherichia coli [Mavrides 1987]
- 11.5 mM for L-histidine (pH and temperature not specified in the publication, with 2-oxoglutarate); Candida albicans [Rzad 2018]
- 11.8 mM for L-tyrosine (pH 8.0. 37°C); Rattus norvegicus [Noguchi 1987]
- 12.22 mM for L-cysteine (at pH 7.4 and 30°C); Paracoccus denitrificans [Andreessen 2017]
- 15 mM for L-tyrosine (aromatic amino acid transferase from strain CB 60); Flavobacterium sp. [Beschle 1982]
- 16.6 mM for L-phenylalanine (aromatic amino acid transferase from strain CB 60); Flavobacterium sp. [Beschle 1982]
- 16.6 mM for L-tryptophan (aromatic amino acid transferase from strain CB 60); Flavobacterium sp. [Beschle 1982]
- 2 mM for 2-oxo-4-methylpentanoate (pH 7.6, 37°C); Escherichia coli [Powell 1978]
- 2.08 mM for 2-oxoglutarate (cosubstrate tryptophan); Klebsiella aerogenes [Paris 1981]
- 2.1 mM for L-tryptophan (pH 7.4, 25°C, recombinant enzyme, with cosubstrate 2-oxoglutarate); Aspergillus fumigatus [Dindo 2018]
- 2.1 mM for L-tryptophan (pH 7.6, 80°C); Pyrococcus furiosus [Andreotti 1995]
- 2.1 mM for L-tyrosine (pH 7.5, 37°C, aromatic aminotransferase II); Methanococcus aeolicus [Xing 1974]
- 2.1 mM for L-tyrosine (pH 7.6, 80°C, cosubstrate 2-oxoglutarate); Pyrococcus furiosus [Andreotti 1994]
- 2.18 mM for phenylalanine (37°C); Trypanosoma brucei, Crithidia fasciculata [Berger 1996]
- 2.37 mM for L-tyrosine (pH 7.6, 78°C, isoenzyme ArAT-II); Thermococcus litoralis [Andreotti 1994]
- 2.39 mM for L-tyrosine (pH 7.6, 78°C, isoenzyme ArAT-I); Thermococcus litoralis [Andreotti 1994]
- 2.5 mM for 2-oxoglutarate; Escherichia coli [Mavrides 1975]
- 2.5 mM for 2-oxoglutarate (pH 7.3, 37°C); Escherichia coli [Mavrides 1987]
- 2.5 mM for L-tryptophan (pH 8.6, 37°C, AAT I); Candida maltosa [Bode 1984]
- 2.7 mM for L-tyrosine (pH 7.5, 37°C); Bacillus subtilis [Weigent 1976]
- 2.8 mM for L-tyrosine (pH and temperature not specified in the publication); Candida albicans [Rzad 2018]
- 3.1 mM for 2-oxoglutarate (pH 7.6, 37°C, isoenzyme A); Bacillus subtilis [Mavrides 1978]
- 3.13 mM for oxaloacetate; Escherichia coli [Mavrides 1975]
- 3.13 mM for oxaloacetate (pH 7.3, 37°C); Escherichia coli [Mavrides 1987]
- 3.3 mM for alpha-aminoadipate (pH 7.4, 25°C, recombinant enzyme, with cosubstrate 2-oxoglutarate); Aspergillus fumigatus [Dindo 2018]
- 3.3 mM for oxaloacetate (pH 8.6, 37°C, AAT I); Candida maltosa [Bode 1984]
- 3.59 mM for pyruvate (pH 7.0, 22°C); Candida albicans [Rzad 2015]
- 3.7 mM for L-aspartate (pH 8.0); Brevibacillus brevis [Kanda 1987]
- 3.8 mM for L-aspartate (pH 8.0, 25°C, cosubstrate 2-oxoglutarate); Escherichia coli [Hayashi 1993]
- 3.8 mM for oxaloacetate (pH 7.6, 37°C); Escherichia coli [Powell 1978]
- 38 mM for 2-oxoglutarate (pH 7.5, 37°C); Bacillus subtilis [Weigent 1976]
- 4 mM for L-leucine (pH 8.6, 37°C, AAT I); Candida maltosa [Bode 1984]
- 4.28 mM for alpha-aminoadipate (pH and temperature not specified in the publication); Candida albicans [Rzad 2018]
- 4.6 mM for 2-oxoglutarate (pH 7.5, 37°C, cosubstrate: L-tryptophan, aromatic aminotransferase II); Methanococcus aeolicus [Xing 1974]
- 4.62 mM for L-tryptophan (pH 7.6, 78°C, isoenzyme ArAT-II); Thermococcus litoralis [Andreotti 1994]
- 4.76 mM for L-phenylalanine (pH and temperature not specified in the publication); Candida albicans [Rzad 2018]
- 5 mM for 2-oxoglutarate (pH 8.6, 37°C, AAT I); Candida maltosa [Bode 1984]
- 5 mM for L-aspartate (pH 7.6, 37°C); Escherichia coli [Powell 1978]
- 5 mM for L-aspartate (pH 8.0, 25°C, single-turnover, wild-type enzyme); Escherichia coli [Hayashi 1996]
- 5 mM for L-histidine (pH 8.6, 37°C, AAT I); Candida maltosa [Bode 1984]
- 5 mM for L-methionine (pH 8.6, 37°C, AAT I); Candida maltosa [Bode 1984]
- 5.1 mM for oxaloacetate (pH 8.0); Brevibacillus brevis [Kanda 1987]
- 5.19 mM for 2-oxoglutarate (pH 7.0, 22°C); Candida albicans [Rzad 2015]
- 5.8 mM for L-leucine (pH 7.6, 37°C); Escherichia coli [Powell 1978]
- 7 mM for L-glutamine (pH 8.6, 37°C, AAT I); Candida maltosa [Bode 1984]
- 7.04 mM for glyoxylate (pH 7.0, 22°C); Candida albicans [Rzad 2015]
- 7.1 mM for L-leucine (pH 8.0); Brevibacillus brevis [Kanda 1987]
- 7.7 mM for L-phenylalanine (pH 8.0. 37°C); Rattus norvegicus [Noguchi 1987]
- 7.8 mM for 2-oxoglutarate (pH 7.6, 37°C, isoenzyme B2); Bacillus subtilis [Mavrides 1978]
- 70 mM for L-histidine (cosubstrate 2-oxoglutarate); Klebsiella aerogenes [Paris 1981]
- 8.4 mM for L-aspartate (pH 8.5, 37°C); Brevibacterium linens [Lee 1985]
- 8.8 mM for pyruvate (pH 8.0); Brevibacillus brevis [Kanda 1987]
- 9 mM for L-kynurenine (pH 7.4, 25°C, recombinant enzyme, with cosubstrate 2-oxoglutarate); Aspergillus fumigatus [Dindo 2018]
- 9.8 mM for L-phenylalanine (pH 7.5, 37°C); Bacillus subtilis [Weigent 1976]

kcat:
- 10.3 s-1 for L-glutamate (pH 7.4, 25°C, recombinant enzyme, with cosubstrate alpha-aminoadipate); Aspergillus fumigatus [Dindo 2018]
- 12.5 s-1 for 2-oxoglutarate (pH 7.4, 25°C, recombinant enzyme, with cosubstrate L-tryptophan); Aspergillus fumigatus [Dindo 2018]
- 1200 s-1 for L-phenylalanine (pH 8.0, 25°C, single-turnover, wild-type enzyme); Escherichia coli [Hayashi 1996]
- 13.2 s-1 for alpha-aminoadipate (pH 7.4, 25°C, recombinant enzyme, with cosubstrate 2-oxoglutarate); Aspergillus fumigatus [Dindo 2018]
- 140 s-1 for L-aspartate (pH 8.0, 25°C, cosubstrate 2-oxoglutarate); Escherichia coli [Hayashi 1993]
- 152 s-1 for L-phenylalanine (pH 7.3, 37°C); Escherichia coli [Mavrides 1987]
- 16.89 s-1 for L-cysteine (at pH 7.4 and 30°C); Paracoccus denitrificans [Andreessen 2017]
- 16.9 s-1 for L-aspartate (at pH 7.4 and 30°C); Paracoccus denitrificans [Andreessen 2017]
- 160 s-1 for L-tryptophan (pH 8.0, 25°C, cosubstrate 2-oxoglutarate); Escherichia coli [Hayashi 1993]
- 2.5 s-1 for alpha-aminoadipate (pH 7.4, 25°C, recombinant enzyme, with cosubstrate L-glutamate); Aspergillus fumigatus [Dindo 2018]
- 210 s-1 for L-tyrosine (pH 8.0, 25°C, cosubstrate 2-oxoglutarate); Escherichia coli [Hayashi 1993]
- 225 s-1 for 2-oxoglutarate (pH 7.6, 80°C); Pyrococcus furiosus [Andreotti 1994, Andreotti 1995]
- 250 s-1 for L-phenylalanine (pH 8.0, 25°C, cosubstrate 2-oxoglutarate); Escherichia coli [Hayashi 1993]
- 250 s-1 for L-tryptophan (pH 7.3, 37°C); Escherichia coli [Mavrides 1987]
- 253 s-1 for L-phenylalanine (pH 7.6, 80°C); Pyrococcus furiosus [Andreotti 1995]
- 253 s-1 for L-phenylalanine (pH 7.6, 80°C, cosubstrate 2-oxoglutarate); Pyrococcus furiosus [Andreotti 1994]
- 278 s-1 for 2-oxoglutarate (pH 7.3, 37°C); Escherichia coli [Mavrides 1987]
- 290 s-1 for L-aspartate (pH 8.0, 25°C, single-turnover, wild-type enzyme); Escherichia coli [Hayashi 1996]
- 3 s-1 for L-tryptophan (pH 7.4, 25°C, recombinant enzyme, with cosubstrate 2-oxoglutarate); Aspergillus fumigatus [Dindo 2018]
- 333 s-1 for L-tyrosine (pH 7.3, 37°C); Escherichia coli [Mavrides 1987]
- 350 s-1 for L-tryptophan (pH 8.0, 25°C, single-turnover, wild-type enzyme); Escherichia coli [Hayashi 1996]
- 4 s-1 for L-tyrosine (pH 7.4, 25°C, recombinant enzyme, with cosubstrate 2-oxoglutarate); Aspergillus fumigatus [Dindo 2018]
- 4.1 s-1 for L-kynurenine (pH 7.4, 25°C, recombinant enzyme, with cosubstrate 2-oxoglutarate); Aspergillus fumigatus [Dindo 2018]
- 500 s-1 for L-tyrosine (pH 8.0, 25°C, single-turnover, wild-type enzyme); Escherichia coli [Hayashi 1996]
- 500 s-1 for oxaloacetate (pH 7.3, 37°C); Escherichia coli [Mavrides 1987]
- 62 s-1 for L-tryptophan (pH 7.6, 80°C); Pyrococcus furiosus [Andreotti 1995]
- 62 s-1 for L-tryptophan (pH 7.6, 80°C, cosubstrate 2-oxoglutarate); Pyrococcus furiosus [Andreotti 1994]
- 7.4 s-1 for L-phenylalanine (pH 7.4, 25°C, recombinant enzyme, with cosubstrate 2-oxoglutarate); Aspergillus fumigatus [Dindo 2018]
- 72 s-1 for L-tyrosine (pH 7.6, 80°C); Pyrococcus furiosus [Andreotti 1995]
- 72 s-1 for L-tyrosine (pH 7.6, 80°C, cosubstrate 2-oxoglutarate); Pyrococcus furiosus [Andreotti 1994]

kcat/KM:
- 0.4 mM-1 s-1 for L-kynurenine (pH 7.4, 25°C, recombinant enzyme, with cosubstrate 2-oxoglutarate); Aspergillus fumigatus [Dindo 2018]
- 0.96 mM-1 s-1 for L-glutamate (pH 7.4, 25°C, recombinant enzyme, with cosubstrate alpha-aminoadipate); Aspergillus fumigatus [Dindo 2018]
- 1.4 mM-1 s-1 for L-cysteine (at pH 7.4 and 30°C); Paracoccus denitrificans [Andreessen 2017]
- 1.4 mM-1 s-1 for L-tryptophan (pH 7.4, 25°C, recombinant enzyme, with cosubstrate 2-oxoglutarate); Aspergillus fumigatus [Dindo 2018]
- 14 mM-1 s-1 for alpha-aminoadipate (pH 7.4, 25°C, recombinant enzyme, with cosubstrate L-glutamate); Aspergillus fumigatus [Dindo 2018]
- 214 mM-1 s-1 for L-aspartate (at pH 7.4 and 30°C); Paracoccus denitrificans [Andreessen 2017]
- 4 mM-1 s-1 for alpha-aminoadipate (pH 7.4, 25°C, recombinant enzyme, with cosubstrate 2-oxoglutarate); Aspergillus fumigatus [Dindo 2018]
- 5.2 mM-1 s-1 for L-phenylalanine (pH 7.4, 25°C, recombinant enzyme, with cosubstrate 2-oxoglutarate); Aspergillus fumigatus [Dindo 2018]
- 8 mM-1 s-1 for L-tyrosine (pH 7.4, 25°C, recombinant enzyme, with cosubstrate 2-oxoglutarate); Aspergillus fumigatus [Dindo 2018]
- 90 mM-1 s-1 for 2-oxoglutarate (pH 7.4, 25°C, recombinant enzyme, with cosubstrate L-tryptophan); Aspergillus fumigatus [Dindo 2018]

Specific activity:
- 0.49 µmol/min/mg (strain CB 6); Flavobacterium sp. [Beschle 1982]
- 1.59 µmol/min/mg (strain CB 60); Flavobacterium sp. [Beschle 1982]
- 1.8 µmol/min/mg (with tyrosine); Brevibacterium linens [Lee 1985]
- 110 µmol/min/mg (isoenzyme ArAT-I); Thermococcus litoralis [Andreotti 1994]
- 15.4 µmol/min/mg; Rattus norvegicus [Noguchi 1987]
- 170 µmol/min/mg; Escherichia coli [Hayashi 1993]
- 181.8 µmol/min/mg; Pyrococcus furiosus [Andreotti 1994]
- 2.96 µmol/min/mg (with aspartate); Brevibacterium linens [Lee 1985]
- 26 µmol/min/mg; Azospirillum brasilense [Soto-Urzua 1996]
- 3.8 µmol/min/mg (with tryptophan); Brevibacterium linens [Lee 1985]
- 353 µmol/min/mg; Brevibacillus brevis [Kanda 1987]
- 424 µmol/min/mg (isoenzyme ArAT-II); Thermococcus litoralis [Andreotti 1994]
- 6.5 µmol/min/mg (with phenylalanine); Brevibacterium linens [Lee 1985]
- 70.2 µmol/min/mg; Escherichia coli [Mavrides 1987]
- 95 µmol/min/mg; Bacillus subtilis [Weigent 1976]
- 950 µmol/min/mg; Bacillus subtilis [Weigent 1976]

Function:
- homology modeling of the AroH structure using the structure of Saccharomyces cerevisiae Aro8 (PDB ID 4JE5) as template; Aspergillus fumigatus [Dindo 2018]
- evolution (structural analysis indicates that proteins of the aromatic-amino-acid aminotransferase family have conserved structural elements that might play a role in substrate binding. Streptococcus mutans AroAT (SmAroAT) belongs to the type I folding group of PLP-dependent aminotransferases); Streptococcus mutans [Cong 2019]
- malfunction (inhibition of transaminase enzymes by (aminooxy)acetate (AOA), a broad-spectrum inhibitor of pyridoxal phosphate-dependent enzymatic reactions, strongly inhibits the growth of Candida albicans in minimal medium with selected amino acids as the sole nitrogen source in an amino acid concentration-dependent manner); Candida albicans [Rzad 2018]
- metabolism (enzyme CaAro8p is involved in the catabolism of histidine, lysine, and aromatic amino acids as well as in L-Lys, L-Phe, and L-Tyr biosynthesis); Candida albicans [Rzad 2018]
- metabolism (enzyme Cayer152Cp is active with aromatic amino acids but does not play an important role in vivo in aromatic acid catabolism and biosynthesis); Candida albicans [Rzad 2018]
- metabolism (the enzyme CaAro9p participates in the catabolism of aromatic amino acids and lysine at high concentrations of these compounds, with no biosynthetic role); Candida albicans [Rzad 2018]
- physiological function (ISS1 mutant plants, but not wild-type, use primarily Trp-I indole-3-pyruvic acid synthesis when grown on indole-supplemented medium. In contrast, both ISS1 mutants and wild-type use primarily Trp-D indole-3-pyruvic acid synthesis when grown on unsupplemented medium. Iss1 mutant seedlings produce 8-fold higher levels of indole-3-pyruvic acid when grown on indole and have a 174fold increase in Trp in young seedling); Arabidopsis thaliana [Pieck 2015]
- physiological function (RNAi suppression of the enzyme decreases 2-phenylethanol production); Rosa hybrid cultivar [Hirata 2012]
- physiological function (mutation in Aro8 leads to substantial changes in the absolute and relative intracellular concentrations of amino acids. Deletion of Aro8 leads to de novo production of phenylethanol during growth on a glucose synthetic medium with ammonium as the sole nitrogen source. The mutation also stimulates phenylethanol production when combined with other mutations that deregulate aromatic amino acid biosynthesis); Saccharomyces cerevisiae [Romagnoli 2015]
- physiological function (production of indole-3-acetic acid in the gene disruption mutant is not significantly reduced compared to the activity of the wild-type strain. Aromatic amino acid aminotransferase-1 activity is reduced by 50% when tyrosine is used as the amino acid donor, whereas there is a 30% reduction when tryptophan is used, compared to the activity of the wild-type strain); Azospirillum brasilense [Castro-Guerrero 2012]

Expression:
- up-regulated (expression of a fusion protein with beta-glucuronidase is upregulated in both logarithmic and stationary phases by several compounds, including indole-3-acetic acid, tryptophan, tyrosine, and phenyl acetic acid. The enzyme is expressed in bacteria associated with wheat roots. Root exudates of wheat and maize are able to stimulate expression); Azospirillum brasilense [Castro-Guerrero 2012]

Localisation:
- cytosol; Rattus norvegicus [Noguchi 1987]

Source tissue:
- calyx; Rosa hybrid cultivar [Hirata 2012]
- flower; Rosa hybrid cultivar [Hirata 2012]
- fruit; Rosa hybrid cultivar [Hirata 2012]
- leaf; Vigna radiata, Rosa hybrid cultivar [Simpson 1997, Hirata 2012]
- liver; Mus musculus [Berger 1996]
- petal; Rosa hybrid cultivar [Hirata 2012]
- shoot; Vigna radiata [Simpson 1997]
- small intestine; Rattus norvegicus [Nakamura 1973]
- small intestine (mucosa); Rattus norvegicus [Noguchi 1987]
- small intestine (not in muscle phase); Rattus norvegicus [Noguchi 1987]
- stem; Rosa hybrid cultivar [Hirata 2012]

Variants:
- construction of a DELTAaro9 knockout strain, also of a double mutant with aro8, overview; Candida albicans [Rzad 2018]
- construction of a DELTAyer152C knockout strain, also of a double mutant with aro8, overview; Candida albicans [Rzad 2018]
- construction of several DELTAaro8 knockout strains, also double mutants with aro9 and yer152C, genotypes, overview; Candida albicans [Rzad 2018]
- deletion of enzyme plus branched chain amino acid transaminase, strong reduction of growth of organism in milk. Strong reduction in degradation of L-isoleucine, L-valine, L-leucine, L-methionine, L-phenylalanine, L-tryptophan; Lactococcus lactis [Chambellon 2003]
- K258A (pKa of the Schiff base formed between the coenzyme pyridoxal 5'-phosphate and Lys258 increases by 3.6 units); Escherichia coli [Islam 2000]
- nutrition (enzyme and branched chain amino acid transaminase are essential for conversion of aromatic and branched-chain amino acids to aroma compounds in the cheese model and also play a major role in the formation of volatile sulfur compounds from methionine); Lactococcus lactis [Rijnen 2003]
- R292A (same pKa value as wild-type); Escherichia coli [Iwasaki 1994]
- R292A (very low activity with aspartate, 5-10fold increase in Km for aromatic amino acids); Escherichia coli [Hayashi 1996]
- R292K (very low activity with aspartate, 10-100fold increase in Km for aromatic amino acids); Escherichia coli [Hayashi 1996]
- R292L; Escherichia coli [Islam 2000]
- R292L (very low activity with aspartate, 5-10fold increase in Km for aromatic amino acids); Escherichia coli [Hayashi 1996]
- R386L (pKa of the Schiff base formed between the coenzyme pyridoxal 5'-phosphate and Lys258 increases by 0.7 units); Escherichia coli [Islam 2000]
- Y66A (kcat for the reaction with 2-oxo-4-phenylbutyrate and L-Phe as substrate is 43.4fold lower than wild-type value, kcat for the reaction with 2-oxo-4-phenylbutyrate and L-Asp as substrate is 51.5fold lower than wild-type value, kcat for the reaction with 2-oxo-4-phenylbutyrate and L-Glu as substrate is 558fold lower than wild-type value); Enterobacter sp. [Cho 2006a]
- Y66F (kcat for the reaction with 2-oxo-4-phenylbutyrate and L-Phe as substrate is 2.4fold lower than wild-type value, kcat for the reaction with 2-oxo-4-phenylbutyrate and L-Asp as substrate is 3.4fold lower than wild-type value, kcat for the reaction with 2-oxo-4-phenylbutyrate and L-Glu as substrate is 4.5fold lower than wild-type value); Enterobacter sp. [Cho 2006a]
- Y66L (mutant enzyme is able to synthesize L-diphenylalanine with 23% conversion yield for 10 h, whereas the wild-type AroATEs is inactive for the transamination between diphenylpyruvate and L-phenylalanine. kcat for the reaction with 2-oxo-4-phenylbutyrate and L-Phe as substrate is 2.65fold lower than wild-type value, kcat for the reaction with 2-oxo-4-phenylbutyrate and L-Asp as substrate is 3.4fold lower than wild-type value, kcat for the reaction with 2-oxo-4-phenylbutyrate and L-Glu as substrate is 4.9fold lower than wild-type value); Enterobacter sp. [Cho 2006a]
- Y66V (kcat for the reaction with 2-oxo-4-phenylbutyrate and L-Phe as substrate is 26.5fold lower than wild-type value, kcat for the reaction with 2-oxo-4-phenylbutyrate and L-Asp as substrate is 23.1fold lower than wild-type value, kcat for the reaction with 2-oxo-4-phenylbutyrate and L-Glu as substrate is 558fold lower than wild-type value); Enterobacter sp. [Cho 2006a]

Subunits:
- enzyme structure analysis, overall and substrate-binding pocket structures comparisons, overview; Streptococcus mutans [Cong 2019]
- x * 40000, SDS-PAGE; Cupriavidus necator, Shimwellia blattae, Paracoccus denitrificans, Escherichia coli [Andreessen 2017]
- x * 42700, calculated from amino acid sequence; Paracoccus denitrificans [Andreessen 2017]
- x * 43100, calculated from amino acid sequence; Shimwellia blattae [Andreessen 2017]
- x * 43500, calculated from amino acid sequence; Escherichia coli [Andreessen 2017]
- x * 43600, calculated from amino acid sequence; Cupriavidus necator [Andreessen 2017]
- x * 43800, SDS-PAGE; Pseudomonas putida [Szkop 2013]
- x * 44000, x * 66000, SDS-PAGE of 2 isoforms; Azospirillum brasilense [Pedraza 2004]
- x * 44200, SDS-PAGE; Pseudomonas putida [Szkop 2013]
- x * 46000, x * 68000, x * 86000, SDS-PAGE of 3 isoforms; Pseudomonas stutzeri [Pedraza 2004]
- x * 46300, calculated; Rosa hybrid cultivar [Hirata 2012]
- dimer (2 * 33000, SDS-PAGE); Azospirillum brasilense [Soto-Urzua 1996]
- dimer (2 * 35000, SDS-PAGE); Brevibacillus brevis [Kanda 1987]
- dimer (2 * 42000, SDS-PAGE); Klebsiella aerogenes [Paris 1981]
- dimer (2 * 42000, dimeric enzyme form, SDS-PAGE); Lactococcus lactis [Gao 1998]
- dimer (2 * 42000, recombinant enzyme, SDS-PAGE); Pyrococcus horikoshii [Matsui 2000]
- dimer (2 * 42000-45000, SDS-PAGE); Escherichia coli [Mavrides 1975]
- dimer (2 * 42653, mass spectrometry); Paracoccus denitrificans [Oue 1997]
- dimer (2 * 42731, deduced from nucleotide sequence); Paracoccus denitrificans [Oue 1997]
- dimer (2 * 43000, SDS-PAGE); Escherichia coli [Hayashi 1993]
- dimer (2 * 43537, deduced from nucleotide sequence); Escherichia coli [Hayashi 1993, Kuramitsu 1985]
- dimer (2 * 44000, SDS-PAGE); Pyrococcus furiosus [Andreotti 1994]
- dimer (2 * 45000, ArAT-II, SDS-PAGE); Thermococcus litoralis [Andreotti 1994]
- dimer (2 * 46000, SDS-PAGE); Escherichia coli [Powell 1978]
- dimer (2 * 47000, ArAT-I, SDS-PAGE); Thermococcus litoralis [Andreotti 1994]
- dimer (2 * 52000, SDS-PAGE); Rattus norvegicus [Noguchi 1987]
- dimer (and monomer, 2 * 55000, SDS-PAGE); Candida albicans [Rzad 2015]
- homodimer (2 * 44000, SDS-PAGE); Pyrococcus furiosus [Andreotti 1995]
- homodimer (2 * 59480, sequence calculation, 2 * 57000, recombinant enzyme, SDS-PAGE); Aspergillus fumigatus [Dindo 2018]
- monomer (1 * 55000, SDS-PAGE, 1 * 56400, calculated); Candida albicans [Rzad 2015]
- monomer (and some dimer, 1 * 55000, SDS-PAGE); Candida albicans [Rzad 2015]
- tetramer (4 * 42000, tetrameric enzyme form, SDS-PAGE); Lactococcus lactis [Gao 1998]

Molecular weight:
- 100000 Da (gel filtration, sucrose density gradient centrifugation); Rattus norvegicus [Noguchi 1987]
- 105000 Da (isoenzyme AAT-III, gel filtration); Candida maltosa [Bode 1984]
- 107000 Da (recombinant enzyme, gel filtration); Aspergillus fumigatus [Dindo 2018]
- 110000 Da (isoenzyme ArAT-I, gel filtration); Thermococcus litoralis [Andreotti 1994]
- 120000 Da (enzymes from strain CB 60 and CB 6, gel filtration); Flavobacterium sp. [Beschle 1982]
- 126000 Da (gel filtration); Brevibacterium linens [Lee 1985]
- 150000 Da (ArAT-I, gel filtration); Methanococcus aeolicus [Xing 1974]
- 152000 Da (AT-I, gel filtration); [Brevibacterium] flavum [Fazel 1979]
- 160000 Da (AT-I, gel filtration); Corynebacterium glutamicum [Fazel 1979]
- 170000 Da (tetrameric form, gel filtration); Lactococcus lactis [Gao 1998]
- 260000 Da (AT-II, gel filtration); [Brevibacterium] flavum, Corynebacterium glutamicum, Corynebacterium ammoniagenes [Fazel 1979]
- 33000 Da (2 * 33000, SDS-PAGE); Azospirillum brasilense [Soto-Urzua 1996]
- 35000 Da (2 * 35000, SDS-PAGE); Brevibacillus brevis [Kanda 1987]
- 42000 Da (2 * 42000, SDS-PAGE); Klebsiella aerogenes [Paris 1981]
- 42000 Da (2 * 42000, dimeric enzyme form, SDS-PAGE); Lactococcus lactis [Gao 1998]
- 42000 Da (2 * 42000, recombinant enzyme, SDS-PAGE); Pyrococcus horikoshii [Matsui 2000]
- 42000 Da (4 * 42000, tetrameric enzyme form, SDS-PAGE); Lactococcus lactis [Gao 1998]
- 42653 Da (2 * 42653, mass spectrometry); Paracoccus denitrificans [Oue 1997]
- 42731 Da (2 * 42731, deduced from nucleotide sequence); Paracoccus denitrificans [Oue 1997]
- 43000 Da (2 * 43000, SDS-PAGE); Escherichia coli [Hayashi 1993]
- 43537 Da (2 * 43537, deduced from nucleotide sequence); Escherichia coli [Hayashi 1993, Kuramitsu 1985]
- 43800 Da; Pseudomonas putida [Szkop 2013]
- 44000 Da (2 * 44000, SDS-PAGE); Pyrococcus furiosus [Andreotti 1994, Andreotti 1995]
- 44000 Da (x * 44000, x * 66000, SDS-PAGE of 2 isoforms); Azospirillum brasilense [Pedraza 2004]
- 44200 Da; Pseudomonas putida [Szkop 2013]
- 45000 Da (2 * 45000, ArAT-II, SDS-PAGE); Thermococcus litoralis [Andreotti 1994]
- 46000 Da (2 * 46000, SDS-PAGE); Escherichia coli [Powell 1978]
- 46000 Da (x * 46000, x * 68000, x * 86000, SDS-PAGE of 3 isoforms); Pseudomonas stutzeri [Pedraza 2004]
- 46300 Da (x * 46300, calculated); Rosa hybrid cultivar [Hirata 2012]
- 47000 Da (2 * 47000, ArAT-I, SDS-PAGE); Thermococcus litoralis [Andreotti 1994]
- 52000 Da (2 * 52000, SDS-PAGE); Rattus norvegicus [Noguchi 1987]
- 53000 Da (gel filtration); Rhizobium leguminosarum [Perez-Galdona 1992]
- 55000 Da; Candida albicans [Rzad 2015]
- 55000 Da (PAGE); Candida albicans [Rzad 2015]
- 55000-59000 Da; Vigna radiata [Simpson 1997]
- 56000 Da (recombinant enzyme, gel filtration); Pyrococcus horikoshii [Matsui 2000]
- 56400 Da; Candida albicans [Rzad 2015]
- 63000 Da (gel filtration); Candida albicans [Rzad 2015]
- 63500 Da (gel filtration); Bacillus subtilis [Weigent 1976]
- 64000 Da (aromatic aminotransferase AT-1, gel filtration); Pseudomonas aeruginosa [Whitaker 1982]
- 64000 Da (aromatic aminotransferase AT-2, gel filtration); Pseudomonas aeruginosa [Whitaker 1982]
- 64000 Da (form B2, gel filtration); Bacillus subtilis [Mavrides 1978]
- 66000 Da (gel filtration); Azospirillum brasilense [Soto-Urzua 1996]
- 66000 Da (x * 44000, x * 66000, SDS-PAGE of 2 isoforms); Azospirillum brasilense [Pedraza 2004]
- 68000 Da (x * 46000, x * 68000, x * 86000, SDS-PAGE of 3 isoforms); Pseudomonas stutzeri [Pedraza 2004]
- 69500 Da (PAGE); Candida albicans [Rzad 2015]
- 71000 Da (gel filtration); Brevibacillus brevis [Kanda 1987]
- 73000 Da (form A, gel filtration); Bacillus subtilis [Mavrides 1978]
- 73000 Da (isoenzyme AAT-I, gel filtration); Candida maltosa [Bode 1984]
- 73500 Da (gel filtration); Candida albicans [Rzad 2015]
- 83000 Da (gel filtration); Escherichia coli, Paracoccus denitrificans [Hayashi 1993, Oue 1997]
- 84000 Da (homodimeric form, gel filtration); Lactococcus lactis [Gao 1998]
- 85000 Da (isoenzyme AAT-II, gel filtration); Candida maltosa [Bode 1984]
- 86000 Da (x * 46000, x * 68000, x * 86000, SDS-PAGE of 3 isoforms); Pseudomonas stutzeri [Pedraza 2004]
- 88000 Da; Escherichia coli [Mavrides 1975]
- 88000 Da (gel filtration); Escherichia coli [Mavrides 1987]
- 90000 Da (ArAT-II, gel filtration); Methanococcus aeolicus [Xing 1974]
- 90000 Da (gel filtration); Escherichia coli, Klebsiella aerogenes [Powell 1978, Paris 1981]
- 92000 Da (gel filtration); Pyrococcus furiosus [Andreotti 1994, Andreotti 1995]
- 92000 Da (isoenzyme ArAT-II, gel filtration); Thermococcus litoralis [Andreotti 1994]
- 97000 Da (PAGE); Candida albicans [Rzad 2015]

References:
[Mavrides 1975] Mavrides, C.; Orr, W. Multispecific aspartate and aromatic amino acid aminotransferases in Escherichia coli (1975), J. Biol. Chem., 250, 4128-4133.
[Perez-Galdona 1992] Perez-Galdona, R.; Corzo, J.; Leon-Barrios, M.A.; Gutierrez-Navarro, A.M. Characterization of an aromatic amino acid aminotransferase from Rhizobium leguminosarum biovar trifolii (1992), Biochimie, 74, 539-544.
[Mavrides 1987] Mavrides, C. Transamination of aromatic amino acids in Escherichia coli (1987), Methods Enzymol., 142, 253-267.
[Noguchi 1987] Noguchi, T. Aromatic-amino-acid aminotransferase from small intestine (1987), Methods Enzymol., 142, 267-273.
[Powell 1978] Powell, J.T.; Morrison, J.F. The purification and properties of the aspartate aminotransferase and aromatic-amino-acid aminotransferase from Escherichia coli (1978), Eur. J. Biochem., 87, 391-400.
[Andreotti 1994] Andreotti, G.; Cubellis, M.V.; Nitti, G.; Sannia, G.; Mai, X.; Marino, G.; Adams, M.W.W. Characterization of aromatic aminotransferases from the hyperthermophilic archaeon Thermococcus litoralis (1994), Eur. J. Biochem., 220, 543-549.
[Lee 1985] Lee, C.W.; Desmazeaud, M.J. Partial purification and some properties of an aromatic-amino-acid and an aspartate aminotransferase in Brevibacterium linens 47 (1985), J. Gen. Microbiol., 131, 459-467.
[Kanda 1987] Kanda, M.; Hori, K.; Kurotsu, T.; Miura, S.; Saito, Y. Purification and properties of the aromatic amino acid aminotransferase from gramicidin S-producing Bacillus brevis (1987), J. Biochem., 101, 871-878.
[Hayashi 1993] Hayashi, H.; Inoue, K.; Nagata, T.; Kuramitsu, S.; Kagamiyama, H. Escherichia coli aromatic amino acid aminotransferase: characterization and comparison with aspartate aminotransferase (1993), Biochemistry, 32, 12229-12239.
[Kuramitsu 1985] Kuramitsu, S.; Inoue, K.; Ogawa, H.; Kagamiyama, H. Aromatic amino acid aminotransferase of Escherichia coli: nucleotide sequence of the tyrB gene (1985), Biochem. Biophys. Res. Commun., 133, 134-139.
[Fazel 1979] Fazel, A.M.; Jensen, R.A. Aromatic aminotransferases in coryneform bacteria (1979), J. Bacteriol., 140, 580-587.
[Paris 1981] Paris, C.G.; Magasanik, B. Purification and properties of aromatic amino acid aminotransferase from Klebsiella aerogenes (1981), J. Bacteriol., 145, 266-271.
[Beschle 1982] Beschle, H.G.; Süssmuth, R.; Lingens, F. Properties of aromatic-amino-acid aminotransferases from two chloramphenicol-resistant Flavobacteria (1982), Hoppe-Seyler's Z. Physiol. Chem., 363, 1365-1375.
[Nakamura 1973] Nakamura, J.; Noguchi, T.; Kido, R. Aromatic amino acid transaminase in rat intestine (1973), Biochem. J., 135, 815-818.
[Bode 1984] Bode, R.; Birnbaum, D. Charakterisierung von drei aromatischen Aminotransferasen aus Candida maltosa (1984), Z. Allg. Mikrobiol., 24, 67-75.
[Mavrides 1978] Mavrides, C.; Comberton, M. Aminotransferases for aromatic amino acids and aspartate in Bacillus subtilis (1978), Biochim. Biophys. Acta, 524, 60-67.
[Weigent 1976] Weigent, D.A.; Nester, E.W. Purification and properties of two aromatic aminotransferases in Bacillus subtilis (1976), J. Biol. Chem., 251, 6974-6980.
[Xing 1974] Xing, R.; Whitman, W.B. Characterization of amino acid aminotransferases of Methanococcus aeolicus (1974), J. Bacteriol., 174, 541-548.
[Iwasaki 1994] Iwasaki, M.; Hayashi, H.; Kagamiyama, H. Protonation state of the active-site Schiff base of aromatic amino acid aminotransferase: modulation by binding of ligands and implications for its role in catalysis (1994), J. Biochem., 115, 156-161.
[Hayashi 1996] Hayashi, H.; Inoue, K.; Mizuguchi, H.; Kagamiyama, H. Analysis of the substrate-recognition mode of aromatic amino acid aminotransferase by combined use of quasisubstrates and site-directed mutagenesis: systematic hydroxy-group addition/deletion studies to probe the enzyme-substrate interactions (1996), Biochemistry, 35, 6754-6761.
[Berger 1996] Berger, B.J.; Dai, W.W.; Wang, H.; Stark, R.E.; Cerami, A. Aromatic amino acid transamination and methionine recycling in trypanosomatids (1996), Proc. Natl. Acad. Sci. USA, 93, 4126-4130.
[Soto-Urzua 1996] Soto-Urzua, L.; Xochinua-Corona, Y.G.; Flores-Encarnacion, M.; Baca, B.E. Purification and properties of aromatic amino acid aminotransferases from Azospirillum brasilense UAP 14 strain (1996), Can. J. Microbiol., 42, 294-298.
[Simpson 1997] Simpson, R.M.; Nonhebel, H.M.; Christie, D.L. Partial purification and characterization of an aromatic amino acid aminotransferase from mung bean (1997), Planta, 201, 71-77.
[Oue 1997] Oue, S.; Okamoto, A.; Nakai, Y.; Nakahira, M.; Shibatani, T.; Hayashi, H.; Kagamiyama, H. Paracoccus denitrificans aromatic amino acid aminotransferase: a model enzyme for the study of dual substrate recognition mechanism (1997), J. Biochem., 121, 161-171.
[Gao 1998] Gao, S.; Steele, J.L. Purification and characterization of oligomeric species of an aromatic amino acid aminotransferase from Lactococcus lactis subsp. lactis S3 (1998), J. Food Biochem., 22, 197-211.
[Islam 2000] Islam, M.M.; Hayashi, H.; Mizuguchi, H.; Kagamiyama, H. The substrate activation process in the catalytic reaction of Escherichia coli aromatic amino acid aminotransferase (2000), Biochemistry, 39, 15418-15428.
[Matsui 2000] Matsui, I.; Matsui, E.; Sakai, Y.; Kikuchi, H.; Kawarabayasi, Y.; Ura, H.; Kawaguchi, S.I.; Kuramitsu, S.; Harata, K. The molecular structure of hyperthermostable aromatic aminotransferase with novel substrate specificity from Pyrococcus horikoshii (2000), J. Biol. Chem., 275, 4871-4879.
[Chambellon 2003] Chambellon, E.; Yvon, M. CodY-regulated aminotransferases AraT and BcaT play a major role in the growth of Lactococcus lactis in milk by regulating the intracellular pool of amino acids (2003), Appl. Environ. Microbiol., 69, 3061-3068.
[Pedraza 2004] Pedraza, R.O.; Ramirez-Mata, A.; Xiqui, M.L.; Baca, B.E. Aromatic amino acid aminotransferase activity and indole-3-acetic acid production by associative nitrogen-fixing bacteria (2004), FEMS Microbiol. Lett., 233, 15-21.
[Rijnen 2003] Rijnen, L.; Yvon, M.; van Kranenburg, R.; Courtin, P.; Verheul, A.; Chambellon, E.; Smit, G. Lactococcal aminotransferases AraT and BcaT are key enzymes for the formation of aroma compounds from amino acids in cheese (2003), Int. Dairy J., 13, 805-812.
[Whitaker 1982] Whitaker, R.J.; Gaines, C.G.; Jensen, R.A. A multispecific quintet of aromatic aminotransferases that overlap different biochemical pathways in Pseudomonas aeruginosa (1982), J. Biol. Chem., 257, 13550-13556.
[Cho 2006a] Cho, B.K.; Seo, J.H.; Kang, T.J.; Kim, J.; Park, H.Y.; Lee, B.S.; Kim, B.G. Engineering aromatic L-amino acid transaminase for the asymmetric synthesis of constrained analogs of L-phenylalanine (2006), Biotechnol. Bioeng., 94, 842-850.
[Andreotti 1995] Andreotti, G.; Cubellis, M.V.; Nitti, G.; Sannia, G.; Mai, X.; Adams, M.W.; Marino, G. An extremely thermostable aromatic aminotransferase from the hyperthermophilic archaeon Pyrococcus furiosus (1995), Biochim. Biophys. Acta, 1247, 90-96.
[Hirata 2012] Hirata, H.; Ohnishi, T.; Ishida, H.; Tomida, K.; Sakai, M.; Hara, M.; Watanabe, N. Functional characterization of aromatic amino acid aminotransferase involved in 2-phenylethanol biosynthesis in isolated rose petal protoplasts (2012), J. Plant Physiol., 169, 444-451.
[Castro-Guerrero 2012] Castro-Guerrero, J.; Romero, A.; Aguilar, J.; Xiqui, M.; Sandoval, J.; Baca, B. The hisC1 gene, encoding aromatic amino acid aminotransferase-1 in Azospirillum brasilense Sp7, expressed in wheat (2012), Plant Soil, 356, 139-150.
[Rzad 2015] Rzad, K.; Gabriel, I. Characterization of two aminotransferases from Candida albicans (2015), Acta Biochim. Pol., 62, 903-912.
[Szkop 2013] Szkop, M.; Bielawski, W. TyrB-2 and phhC genes of Pseudomonas putida encode aromatic amino acid aminotransferase isozymes: Evidence at the protein level (2013), Amino Acids, 45, 351-358.
[Pieck 2015] Pieck, M.; Yuan, Y.; Godfrey, J.; Fisher, C.; Zolj, S.; Vaughan, D.; Thomas, N.; Wu, C.; Ramos, J.; Lee, N.; Normanly, J.; Celenza, J.L. Auxin and tryptophan homeostasis are facilitated by the ISS1/VAS1 aromatic aminotransferase in Arabidopsis (2015), Genetics, 201, 185-199.
[Romagnoli 2015] Romagnoli, G.; Knijnenburg, T.A.; Liti, G.; Louis, E.J.; Pronk, J.T.; Daran, J.M. Deletion of the Saccharomyces cerevisiae ARO8 gene, encoding an aromatic amino acid transaminase, enhances phenylethanol production from glucose (2015), Yeast, 32, 29-45.
[Cong 2019] Cong, X.; Li, X.; Li, S. Crystal structure of the aromatic-amino-acid aminotransferase from Streptococcus mutans (2019), Acta Crystallogr. Sect. F, 75, 141-146 .
[Andreessen 2017] Andreessen, C.; Gerlt, V.; Steinbuechel, A. Conversion of cysteine to 3-mercaptopyruvic acid by bacterial aminotransferases (2017), Enzyme Microb. Technol., 99, 38-48 .
[Dindo 2018] Dindo, M.; Costanzi, E.; Pieroni, M.; Costantini, C.; Annunziato, G.; Bruno, A.; Keller, N.P.; Romani, L.; Zelante, T.; Cellini, B. Biochemical characterization of Aspergillus fumigatus AroH, a putative aromatic amino acid aminotransferase (2018), Front. Mol. Biosci., 5, 104 .
[Rzad 2018] Rzad, K.; Milewski, S.; Gabriel, I. Versatility of putative aromatic aminotransferases from Candida albicans (2018), Fungal Genet. Biol., 110, 26-37 .